FTO obesity variant mechanism
Homo sapiens pathway, WikiPathways WP3407
Classified as: obesity; white fat cell; fat cell; beige adipocyte; obesity pathway; disease pathway

Mechanism underlying the association of FTO locus variants and obesity. The wild type T allele at rs1421085 in the FTO locus comprises a protein-DNA binding motif for ARID5B that represses the transcription of IRX3 and IRX5, which in turn de-represses a set of thermogenic genes, leading to mitochondrial thermogenesis and a browning adipocyte program. The C risk allele, on the other hand, disrupts the binding motif for ARID5B and activates a mesenchymal superenhancer and its targets, IRX3 and IRX5, which represses thermogenesis and leads to a shift to lipid storage, white adipocytes and, thus, increased risk of obesity. 


In addition to the primary literature references associated with the pathway, also refer to this blog article providing additional perspective and drug discovery potential by Roger Plenge, "Article of the week: ARID5B-FTO-IRX3/IRX5 regulatory axis for drug discovery in obesity (NEJM)." August 21, 2015. http://www.plengegen.com/blog/arid5b-fto-irx3irx5-regulatory-axis-drug-discovery-obesity-nejm/

Interactions (the order is not curated; it follows the arrows of the diagram):
1. ARID5B binds FTO {T risk allele}
2. FTO {T risk allele} -| (IRX5, IRX3)
3. (IRX5, IRX3) -> Lipid storage in white adipocytes
4. (IRX5, IRX3) -| (PRDM16, PPARGC1A, UCP1, TBX1)
5. (PRDM16, PPARGC1A, UCP1, TBX1) -> [Fatty acid oxidation]
6. (PRDM16, PPARGC1A, UCP1, TBX1) -> Browning mitochondrial thermogenesis and beige adipocytes
7. FTO {C risk allele} -> (IRX5, IRX3)

Genes and proteins (8): PRDM16, FTO, ARID5B, IRX5, PPARGC1A, IRX3, UCP1, TBX1

Linked pathways: Fatty acid oxidation
References:
- Claussnitzer M et al. (2015) FTO Obesity Variant Circuitry and Adipocyte Browning in Humans. N Engl J Med. PMID 26287746
- Rosen CJ et al. (2015) Unraveling the Function of FTO Variants. N Engl J Med. PMID 26287747